bicinchoninic acid
Homo sapiens, Comparative Toxicogenomics Database, MeSH C047117

Bicinchoninic acid results in decreased phosphorylation of protein:
- ATP7B (PMID 11677246)

Interactions in context:
- Copper inhibits the reaction [bicinchoninic acid results in decreased phosphorylation of ATP7B protein] (PMID 11677246)
